# endoplasmic reticulum Man9GlcNAc2 1,2-alpha-mannosidase
KEGG ortholog K23741
Symbol: MAN1B, MNS3
EC: 3.2.1.209

## Reactions catalysed
  H2O + G00011 <=> D-Mannose + G10694 (R06722)

## Pathways
  N-Glycan biosynthesis (map00510)
  Various types of N-glycan biosynthesis (map00513)
  Metabolic pathways (map01100)
  Protein processing in endoplasmic reticulum (map04141)

## Modules
  N-glycan precursor trimming (M00073)
  N-glycan biosynthesis, high-mannose type (M00074)

## Diseases
  Autosomal recessive intellectual developmental disorder (H00768)

## Functional classification
  KEGG Orthology (KO) > Brite Hierarchies > Protein families: genetic information processing > Membrane trafficking
  Enzymes > 3. Hydrolases > 3.2  Glycosylases > 3.2.1  Glycosidases, i.e. enzymes that hydrolyse O- and S-glycosyl compounds > 3.2.1.209  endoplasmic reticulum Man9GlcNAc2 1,2-alpha-mannosidase
  Membrane trafficking > Endoplasmic reticulum (ER) - Golgi transport > Forward pathways > ER-Golgi intermediate compartment (ERGIC) proteins

## Genes in model organisms
  Homo sapiens (human): MAN1B1
  Mus musculus (house mouse): Man1b1
  Drosophila melanogaster (fruit fly): alpha-Man-Ib
  Caenorhabditis elegans (nematode): mans-3
  Saccharomyces cerevisiae (budding yeast): MNS1
  Arabidopsis thaliana (thale cress): MNS3
  Rattus norvegicus (rat): Man1b1
  Danio rerio (zebrafish): man1b1b, man1b1a
  Schizosaccharomyces pombe (fission yeast): mns1
  Oryza sativa japonica (Japanese rice): 4338088

## Cross-references
  CAZy: GH47

## References
  Gonzalez DS et al. Identification, expression, and characterization of a cDNA encoding human endoplasmic reticulum mannosidase I, the enzyme that catalyzes the first mannose  trimming step in mammalian Asn-linked oligosaccharide biosynthesis. J Biol Chem 274:21375-86 (1999) doi:10.1074/jbc.274.30.21375
  Liebminger E et al. Class I alpha-mannosidases are required for N-glycan processing and root development in Arabidopsis thaliana. Plant Cell 21:3850-67 (2009) doi:10.1105/tpc.109.072363
